Pathway figure: Mechanisms for S protein-induced lung injury
Paper: Multifaceted role of SARS-CoV-2 structural proteins in lung injury. Guoping Zheng, et al. Front Immunol. 2024;15(NA). PMC10875085, F1
Automatic matches of the figure's words to Homo sapiens gene names (unchecked): NOX1, TLR4, ACE2, STAT3, NLRP3, IL6

Caption: Schematic diagram of mechanisms for S protein-induced lung injury. (A) S protein binds with ACE2, leading to ACE2 shedding and downregulation. Reduced ACE2 promotes the activation of Ang II/angiotensin II type 1 receptor (AT1R)/NF-κB/NOX1/2 pathway, leading to generation of reactive oxygen species (ROS). ROS enhances apoptosis of alveolar epithelial cells and endothelial cells, resulting in barrier dysfunction and edema. Activated AT1R also activates NLR family pyrin domain containing 3 (NLRP3) inflammasome in alveolar macrophages and triggers cell apoptosis and cytokine storm. (B) S protein activates Toll-like receptors such as TLR4 through binding of lipopolysaccharide (LPS) and enhances NF-κB activity, resulting in activation of NLRP3 inflammasome and cytokine storm. (C) S protein promotes M1 polarization of alveolar macrophages through binding to ACE2, which enhances the proinflammatory response. (D) S protein reduces mitophagy through binding to ACE2, resulting in activation of NLRP3 inflammasome and cell apoptosis. (E) S protein binds to ACE2 and triggers activation of STAT3, MAP kinases (MAPK), and NF-κB via other unidentified mechanisms, leading to cytokine storm and neutrophil infiltration. (F) S protein triggers vascular leak and edema independent of ACE2 binding. S protein binds with glycosaminoglycans and integrins, which leads to the activation of TGF-β signaling pathway and barrier dysfunction
